Relations of Homo sapiens NHLH1 in Comparative Toxicogenomics Database, through Pathway Commons

NHLH1 is affected by Licochalcone B [PMID 33647349]; N-methyl-4-phenylpyridinium [PMID 24810058]; antimycin A [PMID 33512557]; aristolochic acid A [PMID 33212167]; atrazine [PMID 22378314]; azoxystrobin [PMID 33512557]; benzo[a]pyrene [PMID 27901495]; bis(2-ethylhexyl) phthalate [PMID 31163220]; bisphenol A [PMID 31601247, 33670352, 34947998]; butanal [PMID 26079696]; cadmium dichloride [PMID 26472689]; carbamazepine [PMID 25979313]; fulvestrant [PMID 31601247]; lead(0) [PMID 28903495]; lithium chloride [PMID 23527032]; pyrimidifen [PMID 33512557]; rotenone [PMID 29955902]; sirolimus [PMID 21245298]; valproic acid [PMID 23179753, 25979313].